sphinga-(4E,8Z)-dienine + tetracosanoyl-CoA = N-tetracosanoylsphinga-(4E,8Z)-dienine + CoA + H(+)
Rhea reaction RHEA:65628

Left side:
- sphinga-(4E,8Z)-dienine [sphinga-(4E,8Z)-dienine(1+)]: CHEBI:157606; formula C18H36NO2, charge 1; SMILES CCCCCCCCC/C=C\CC/C=C/[C@@H](O)[C@@H]([NH3+])CO
- tetracosanoyl-CoA [tetracosanoyl-CoA(4−)]: CHEBI:65052; formula C45H78N7O17P3S, charge -4; SMILES CCCCCCCCCCCCCCCCCCCCCCCC(=O)SCCNC(=O)CCNC(=O)[C@H](O)C(C)(C)COP(=O)([O-])OP(=O)([O-])OC[C@H]1O[C@@H](n2cnc3c(N)ncnc32)[C@H](O)[C@@H]1OP(=O)([O-])[O-]
Right side:
- N-tetracosanoylsphinga-(4E,8Z)-dienine [(4E,8Z)-N-tetracosanoylsphinga-4,8-dienine]: CHEBI:157626; formula C42H81NO3, charge 0; SMILES CCCCCCCCC/C=C\CC/C=C/[C@@H](O)[C@H](CO)NC(=O)CCCCCCCCCCCCCCCCCCCCCCC
- CoA [coenzyme A(4−)]: CHEBI:57287; formula C21H32N7O16P3S, charge -4; SMILES CC(C)(COP(=O)([O-])OP(=O)([O-])OC[C@H]1O[C@@H](n2cnc3c(N)ncnc32)[C@H](O)[C@@H]1OP(=O)([O-])[O-])[C@@H](O)C(=O)NCCC(=O)NCCS
- H(+) [hydron]: CHEBI:15378; formula H, charge 1; SMILES [H+]
Reaction SMILES (left to right): CCCCCCCCC/C=C\CC/C=C/[C@@H](O)[C@@H]([NH3+])CO.CCCCCCCCCCCCCCCCCCCCCCCC(=O)SCCNC(=O)CCNC(=O)[C@H](O)C(C)(C)COP(=O)([O-])OP(=O)([O-])OC[C@H]1O[C@@H](N2C=NC3=C2N=CN=C3N)[C@H](O)[C@@H]1OP(=O)([O-])[O-]>>CCCCCCCCC/C=C\CC/C=C/[C@@H](O)[C@H](CO)NC(=O)CCCCCCCCCCCCCCCCCCCCCCC.CC(C)(COP(=O)([O-])OP(=O)([O-])OC[C@H]1O[C@@H](N2C=NC3=C2N=CN=C3N)[C@H](O)[C@@H]1OP(=O)([O-])[O-])[C@@H](O)C(=O)NCCC(=O)NCCS.[H+]
Status: approved, chemically balanced.
Specific form of: a sphingoid base + tetracosanoyl-CoA = an N-tetracosanoyl-sphingoid base + CoA + H(+) (RHEA:65632)

Enzymes curated in Swiss-Prot (1 proteins, 1 organisms):
- Arabidopsis thaliana (Mouse-ear cress): LOH3, Ceramide synthase 1 LOH3 (Q6NQI8; physiological direction left-to-right; experimental; PMID:21666002, PMID:21883234, PMID:26635357)

Literature: PMID:26635357
